Pathway figure: Comparing the Cytokine Storms of COVID-19 and Pandemic Influenza
Paper: Comparing the Cytokine Storms of COVID-19 and Pandemic Influenza. Lynette Miroslava Pacheco-Hernández, et al. J Interferon Cytokine Res.  August 2022;42(8):369-392. PMC9422807, F2
Candidate Homo sapiens genes, from OCR of the figure and alias matching: MAL, TNF, CXCL9, CXCL10, IL22, FAS, CCL3, AN

Caption: Immune mechanisms implicated in the defense against SARS-CoV-2 and influenza. (A) Innate humoral factors present in the lumen of the lower airways block viruses before they attach the underlying epithelium. Mucins and surfactant proteins A and D are important for host defenses against influenza virus and SARS-CoV-2. Mannose-binding lectin has also shown to neutralize SARS-CoV-2. (B) The innate immune response against these viruses begins with recognizing PAMPs by host PRRs. TLR3, TLR7, RIG-1, and the NLRP3 inflammasome participate in the early recognition of influenza and SARS-CoV-2, eliciting the production of cytokines, chemokines, and interferons. TLR2 and TLR4 may also participate in the defense against SARS-CoV-2, but the evidence is still scarce. (C) The innate phase of the immune response against influenza and SARS-CoV-2 comprehends an ample range of mechanisms, including the chemotaxis of monocytes, neutrophils, other granulocytes, and neutrophil degranulation and NETosis, phagocytosis of viral particles and infected cells, and cytotoxicity by NK cells. Some populations of NK cells with adaptive properties (NKG2C+) might also expand during COVID-19. (D) Dendritic cells link innate and adaptive immunity by presenting antigens at local lymph nodes and secreting cytokines that shape the functional fate of B and T cells. B cells produce neutralizing antibodies that mediate complement activation and antibody-dependent cellular cytotoxicity. CD8+ T cells kill infected cells by perforin and granzyme degranulation or via the Fas/FasL signaling pathway. CD4+ T cells produce cytokines to orchestrate all the other mechanisms described. A balance between Th1 and Th2 responses might be crucial for antiviral immunity. The art pieces used in this figure were modified from Biorender, licensed under a Creative Commons Attribution 3.0 Unported License. NK, natural killer; NLRP3, NLR family pyrin domain containing 3 receptor; RIG-1, retinoic-acid-inducible gene 1; SARS-CoV-2, severe acute respiratory syndrome coronavirus 2; TLR, Toll-like receptor.
